Relations of Homo sapiens L-valine in Recon X, through Pathway Commons
These relations were computed from reaction records, so a cited paper may support only one of the underlying steps.

L-valine is produced from 3-methyl-2-oxobutanoate [PMID 6933702, 9165094]; Apotransferrin [PMID 17466261]; L-glutamate(1-) [PMID 6933702, 9165094]; Prothrombin [PMID 17466261]; apo-[acyl-carrier protein] [PMID 17466261].
L-valine is used to produce 3-methyl-2-oxobutanoate [PMID 6933702, 9165094]; Apotransferrin [PMID 911815, 10049700, 10574970, 11389679, 11557028, 11564694 and 4 more]; L-glutamate(1-) [PMID 6933702, 9165094]; Prothrombin [PMID 911815, 10049700, 10574970, 11389679, 11557028, 11564694 and 4 more]; adenosine 5'-monophosphate [PMID 911815, 1874447, 1998498, 2176490, 2785919, 3170595 and 23 more]; apo-[acyl-carrier protein] [PMID 911815, 10049700, 10574970, 11389679, 11557028, 11564694 and 4 more]; thioredoxin dithiol [PMID 1874447, 1998498, 2176490, 2785919, 3170595, 10591208 and 8 more].
L-valine reacts with 2-oxoglutarate(2-) [PMID 6933702, 9165094]; L-alanine [PMID 911815, 1874447, 1998498, 2176490, 2785919, 3170595 and 23 more]; L-argininium(1+) [PMID 911815, 8602861, 8661012, 10049700, 10395894, 10574970 and 15 more]; L-asparagine [PMID 911815, 1874447, 1998498, 2176490, 2785919, 3170595 and 23 more]; L-aspartate(1-) [PMID 911815, 1874447, 1998498, 2176490, 2785919, 3170595 and 23 more]; L-cysteine [PMID 911815, 1874447, 1998498, 2176490, 2785919, 3170595 and 23 more]; L-glutamate(1-) [PMID 911815, 1874447, 1998498, 2176490, 2785919, 3170595 and 23 more]; L-glutamine [PMID 911815, 1874447, 1998498, 2176490, 2785919, 3170595 and 23 more]; L-histidine [PMID 911815, 1874447, 1998498, 2176490, 2785919, 3170595 and 23 more]; L-isoleucine [PMID 911815, 1874447, 1998498, 2176490, 2785919, 3170595 and 23 more]; L-leucine [PMID 911815, 1874447, 1998498, 2176490, 2785919, 3170595 and 23 more]; L-lysinium(1+) [PMID 911815, 1874447, 1998498, 2176490, 2785919, 3170595 and 23 more]; L-methionine [PMID 911815, 1874447, 1998498, 2176490, 2785919, 3170595 and 23 more]; L-phenylalanine [PMID 911815, 1874447, 1998498, 2176490, 2785919, 3170595 and 23 more]; L-proline [PMID 911815, 1874447, 1998498, 2176490, 2785919, 3170595 and 23 more]; L-serine [PMID 911815, 1874447, 1998498, 2176490, 2785919, 3170595 and 23 more]; L-threonine [PMID 911815, 1874447, 1998498, 2176490, 2785919, 3170595 and 23 more]; L-tryptophan [PMID 911815, 1874447, 1998498, 2176490, 2785919, 3170595 and 23 more]; L-tyrosine [PMID 911815, 1874447, 1998498, 2176490, 2785919, 3170595 and 23 more]; glycine [PMID 911815, 1874447, 1998498, 2176490, 2785919, 3170595 and 23 more].